A compound

Properties:
- Formula: C15H10O6
- Exact mass: 286.0477
- Mol weight: 286.24

Reactions:
- Dihydrokaempferol + 2-Oxoglutarate + Oxygen <=> this compound + Succinate + CO2 + H2O (R03126, EC 1.14.20.6)
- S-Adenosyl-L-methionine + this compound <=> S-Adenosyl-L-homocysteine + 3-Methoxyapigenin (R05035, EC 2.1.1.76)
- this compound + [Reduced NADPH---hemoprotein reductase] + Oxygen <=> Quercetin + [Oxidized NADPH---hemoprotein reductase] + H2O (R06538, EC 1.14.14.81, 1.14.14.82)
- this compound + UDP-glucose <=> Kaempferol 3-O-glucoside + UDP (R06611, EC 2.4.1.91)
- this compound + S-Adenosyl-L-methionine <=> Kaempferide + S-Adenosyl-L-homocysteine (R06807, EC 2.1.1.155)
- this compound + UDP-alpha-D-galactose <=> Kaempferol-3-O-galactoside + UDP (R06808, EC 2.4.1.234)
- this compound + UDP-L-rhamnose <=> Afzelin + UDP (R09802, EC 2.4.1.-)
- UDP-D-xylose + this compound <=> UDP + Kaempferol 3-O-beta-D-xyloside (R10609, EC 2.4.2.56)
- this compound <=> Dihydrokaempferol (R13068)

Pathways:
- Flavonoid biosynthesis (map00941)
- Flavone and flavonol biosynthesis (map00944)
- Degradation of flavonoids (map00946)
- Biosynthesis of phenylpropanoids (map01061)
- Metabolic pathways (map01100)
- Biosynthesis of secondary metabolites (map01110)

Classification:
- Lipids > PK  Polyketides > PK12 Flavonoids > PK1211 Flavones and Flavonols
- Phytochemical compounds > Flavonoids > Flavonoids > Flavonols
- Secondary metabolites in pathway maps [br08011.html] > Biosynthetic pathways and modules of secondary metabolites
- Dietary phytochemicals [br08012.html] > Flavonoids

Name of this compound: Kaempferol
KEGG compound C05903
Also called: 3,4',5,7-Tetrahydroxyflavone; 3,5,7-Trihydroxy-2-(4-hydroxyphenyl)-4H-1-benzopyran-4-one; 5,7,4'-Trihydroxyflavonol; C.I. 75640; Indigo yellow; Kaempherol; Kempferol; Nimbecetin; Pelargidenolon; Populnetin; Rhamnolutein; Rhamnolutin; Robigenin; Swartziol; Trifolitin

Cross-references:
- CAS: 520-18-3
- PubChem: 8191
- LIPIDMAPS: LMPK12110003
- KNApSAcK: C00004565
- PDB-CCD: KMP[PDBj]
- NIKKAJI: J1.575J
